Candidate Homo sapiens genes, from OCR of the figure and alias matching: SMAD2, SMAD3, PAX3, PAN3
Candidate Mus musculus genes, from OCR of the figure and alias matching: Iph1, Smad2, Smad3, Pax3, Pan3

Caption: An increase in extracellular proteases and free radicals accompanied by a severe decrease in pH and follistatin activates myostatin/activin factors. In myofibers, binding of myostatin/activin to their receptors activates downstream processes that inhibit the IGF-1/PI3K/Akt hypertrophy pathway through phosphorylation of Akt, resulting in the translocation of smad 2/3 and FoxO1 into the nucleus and the upregulation of transcription of proteolytic genes, and inhibits myoblast growth and myogenic differentiation through suppression of Pax3/7 and myoD. This cycle of events initiates muscle wasting by upregulating transcription of Atrogin 1, MURF 1, and E2 ligases, which are all active in the ubiquitin proteasome pathway. A chronic inflammatory response leads to altered Hypothalamus Pituitary Adrenal axis signalling causing a dysregulated cortisol response that induces muscle wasting through a resistance to insulin and IGF-1, activation and translocation of NF-κB into the nucleus, and mitochondria dysfunction. Exercise improves muscle wasting by mediating key pathways. Exercise regulates myostatin/activin by reducing proteases and free radicals while increasing pH and follistatin. Exercise activates the PI3K/Akt/mTOR pathway. This pathway inhibits FOXO through phosphorylation. Exercise reduces local and systemic inflammation, regulates cortisol production, and enhances mitochondria biogenesis and myocellular regeneration while reducing production of reactive oxygen species which results in muscle homeostasis. Blue arrows describe the pathways to muscle homeostasis under conditions of chronic exercise. Red arrows describe the pathways to muscle wasting in patients with advanced staged cancer
Paper: The Role of Systemic Inflammation in Cancer-Associated Muscle Wasting and Rationale for Exercise as a Therapeutic Intervention. Calvin L. Cole, et al. JCSM Clin Rep. 2018 Jul-Dec;3(2):e00065. PMC6534125, F2
Pathway figure: Systemic Inflammation in Cancer-Associated Muscle Wasting and Rationale for Exercise as a Therapeutic Intervention
